Kinetic measurements of one enzymatic reaction
Columba livia: succinate---CoA ligase (ADP-forming) (EC 6.2.1.5), SUCLG1 (Q9YGD2), SUCLA2 (Q9YI37), SUCLG1 (Q9YGD2). Source: Characterization of the ATP- and GTP-specific succinyl-CoA synthetases in pigeon. The enzymes incorporate the same alpha-subunit (PMID 9765290).
  reverse direction; tissue breast muscle; rate law Michaelis-Menten; pH 8, 30 °C; concentration(Phosphate) 0.00025 to 0.01 M, Vmax 0.0001102 katal g^-1, concentration(ADP) 0.001 M, Km(Phosphate) 0.00072 ± 0.00014 M, concentration(Succinyl-CoA) 0.0001 M
Columba livia: succinate---CoA ligase (ADP-forming) (EC 6.2.1.5), SUCLG1 (Q9YGD2), SUCLA2 (Q9YI37), SUCLA2 (Q9YI37). Source: Characterization of the ATP- and GTP-specific succinyl-CoA synthetases in pigeon. The enzymes incorporate the same alpha-subunit (PMID 9765290).
  forward direction; tissue breast muscle; rate law Competitive substrate inhibition; pH 8, 30 °C; concentration(Coenzyme A) 0.0001 M, concentration(Succinate) 0.01 M, Km(ATP) 5.5e-05 ± 5e-06 M, concentration(ATP) 5e-06 to 0.00236 M, Vmax 0.0001102 katal g^-1
  forward direction; tissue breast muscle; rate law Michaelis-Menten; pH 8, 30 °C; concentration(Succinate) 0.001 to 0.01 M, Vmax 0.0001102 katal g^-1, concentration(Coenzyme A) 0.0001 M, concentration(ATP) 0.001 M, Km(Succinate) 0.0051 ± 0.0017 M
  forward direction; tissue breast muscle; rate law Michaelis-Menten; pH 8, 30 °C; concentration(ATP) 0.001 M, Vmax 0.0001102 katal g^-1, concentration(Succinate) 0.01 M, Km(Coenzyme A) 3.2e-05 ± 7e-06 M, concentration(Coenzyme A) 5e-06 to 9.2e-05 M
  reverse direction; tissue breast muscle; rate law Michaelis-Menten; pH 8, 30 °C; concentration(Succinyl-CoA) 0.0001 M, Vmax 0.0001102 katal g^-1, Km(ADP) 0.00025 ± 2e-05 M, concentration(Phosphate) 0.01 M, concentration(ADP) 4e-06 to 0.00158 M
  reverse direction; tissue breast muscle; rate law Michaelis-Menten; pH 8, 30 °C; concentration(ADP) 0.001 M, Vmax 0.0001102 katal g^-1, concentration(Succinyl-CoA) 4e-06 to 8.6e-05 M, concentration(Phosphate) 0.01 M, Km(Succinyl-CoA) 4.1e-05 ± 8e-06 M
Escherichia coli: succinate---CoA ligase (ADP-forming) (EC 6.2.1.5). Source: Variant tricarboxylic acid cycle in Mycobacterium tuberculosis: identification of alpha-ketoglutarate decarboxylase (PMID 16027371).
  reverse direction
Mycobacterium bovis: succinate---CoA ligase (ADP-forming) (EC 6.2.1.5). Source: Variant tricarboxylic acid cycle in Mycobacterium tuberculosis: identification of alpha-ketoglutarate decarboxylase (PMID 16027371).
  reverse direction
Mycobacterium smegmatis: succinate---CoA ligase (ADP-forming) (EC 6.2.1.5). Source: Variant tricarboxylic acid cycle in Mycobacterium tuberculosis: identification of alpha-ketoglutarate decarboxylase (PMID 16027371).
  reverse direction
Mycobacterium tuberculosis: succinate---CoA ligase (ADP-forming) (EC 6.2.1.5). Source: Variant tricarboxylic acid cycle in Mycobacterium tuberculosis: identification of alpha-ketoglutarate decarboxylase (PMID 16027371).
  reverse direction

Reaction: ATP + Coenzyme A + Succinate <-> ADP + Phosphate + Succinyl-CoA (SABIO-RK)